EC 2.7.3.7: opheline kinase

Class: Transferases (EC 2.-.-.-) > Transferring phosphorus-containing groups (EC 2.7.-.-) > Phosphotransferases with a nitrogenous group as acceptor (EC 2.7.3.-)
Reaction catalysed:
- guanidinoethyl methyl phosphate + ATP = N'-phosphoguanidinoethyl methylphosphate + ADP + H(+)
Rhea reactions: guanidinoethyl methyl phosphate + ATP = N'-phosphoguanidinoethyl methylphosphate + ADP + H(+) (RHEA:17553)
Comments:
- Has a little activity on taurocyamine, lombricine and phosphotaurocyamine.
